Glud1 (MGI:MGI:95753)
GO-CAM causal activity model. Organism: Mus musculus.

Annotated activities:
- Glud1 has L-glutamate dehydrogenase [NAD(P)+] activity [direct assay: PMID 11792727]
- Glud1 acts causally upstream of or within positive regulation of insulin secretion [genetic interaction: PMID 16959573]
- Glud1 has protein binding; input Ripk3 [physical interaction: PMID 19498109]
- Glud1 has protein binding; input Sirt4 [physical interaction: PMID 16959573]
Other statements:
- Glud1 (located in mitochondrial inner membrane) [high throughput direct assay: PMID 12865426]
- Glud1 (located in mitochondrial matrix) [direct assay: PMID 17923681]
- Glud1 (located in mitochondrion (part of brain)) [high throughput direct assay: PMID 14651853]
- Glud1 (located in mitochondrion (part of heart)) [high throughput direct assay: PMID 14651853]
- Glud1 (located in mitochondrion (part of liver)) [high throughput direct assay: PMID 14651853]
- Glud1 (located in mitochondrion (part of metanephros)) [high throughput direct assay: PMID 14651853]
- Glud1 (located in mitochondrion) [high throughput direct assay: PMID 18614015]
- L-glutamate dehydrogenase [NAD(P)+] activity